RASGEFs (RAS Guanine nucleotide exchang factors)
Signalling relations curated in SPIKE. Organism: Homo sapiens.
Thetre are even more proteins with the RasGEF domain.

- Family with members: RASGRF1, RASGEF1A, RAPGEF2, RASGEF1C, RASGEF1B, RASGRF2, SOS1, SOS2
- Member of: GEFs (family)
- Downstream: RASGEFs activates (+) Ras GTPases [Boguski 1993, PMID 8259209]